Possible Homo sapiens genes, matched automatically to the figure's text: PTEN, NF1, RHEB, DEPTOR, TTI1, RHO, SGK1, EIF4E, EIF4B, TFEB

Caption: Schematic representation of various molecular inhibitors and stimulators in mTOR signalling pathway. PTEN and NF1 could inhibit the activation of AKT. AKT when mutated could inhibit the activation of TSC 1 and TSC 2 that are precursors of mTORC1. FMRP inhibition could lead to deactivation of mTORC2. When stimulated, mTORC1 is involved in various cellular processes including microtubule organisation, autophagy, lipid biosynthesis, RNA biosynthesis, and protein synthesis using precursors of CLIP-170, ULK1, Lipin-1, TFEB, and P70S6K, respectively. Stimulation of mTORC2 leads to proper cytoskeletal organisation through RAC, Rho, and PKC. Cell survival is achieved through SGK1.
Paper: mTOR signalling pathway - A root cause for idiopathic autism?. Harsha Ganesan, et al. BMB Rep. 2019 Jul;52(7):424-433. PMC6675248, F1
Pathway figure: Various molecular inhibitors and stimulators in mTOR signalling pathway
